Organism: Dechloromonas aromatica (strain RCB)

Sub-pathway: (S)-dihydroorotate from bicarbonate
Step 2 of 3: Aspartate carbamoyltransferase catalytic subunit, gene pyrB (Daro_3890), UniProt Q478W3, EC 2.1.3.2
  carbamoyl phosphate + L-aspartate = N-carbamoyl-L-aspartate + phosphate + H(+) [RHEA:20013]
  Function: Catalyzes the condensation of carbamoyl phosphate and aspartate to form carbamoyl aspartate and inorganic phosphate, the committed step in the de novo pyrimidine nucleotide biosynthesis pathway.
  Evidence for the pathway: by sequence model

Sub-pathway: orotate from (S)-dihydroorotate (quinone route)
Step 1 of 1: Dihydroorotate dehydrogenase (quinone), gene pyrD (Daro_1164), UniProt Q47GW1, EC 1.3.5.2
  (S)-dihydroorotate + a quinone = orotate + a quinol [RHEA:30187]
  Cofactors: FMN
  Location: Cell membrane; Peripheral membrane protein
  Function: Catalyzes the conversion of dihydroorotate to orotate with quinone as electron acceptor.
  Evidence for the pathway: by sequence model

Sub-pathway: UMP from orotate
Step 2 of 2: Orotidine 5'-phosphate decarboxylase, gene pyrF (Daro_3450), UniProt Q47AF2, EC 4.1.1.23
  orotidine 5'-phosphate + H(+) = UMP + CO2 [RHEA:11596]
  Evidence for the pathway: by sequence model

Pathway: UMP biosynthesis via de novo pathway (pyrimidine metabolism) in Dechloromonas aromatica (strain RCB).
